icosapentaenoate metabolites biosynthesis
Source: HumanCyc, through Pathway Commons. Organism: Homo sapiens.
These relations were computed from reaction records, so a cited paper may support only one of the underlying steps.

Network:
ALOX5 catalyses a step that precedes the step catalysed by LTA4H [PMID 1897988, 2995393, 3006030, 3118366, 3164719, 6322165 and 13 more].
PTGS2 catalyses a step that precedes the step catalysed by ALOX5 [PMID 7568157, 12391014, 15753205, 17114001].
Each of 5(S)-hydroperoxy-18(R)-hydroxy-(6E,8Z,11Z,14Z,16E)-icosapentaenoate, 18(R)-HEPE(1-) is consumed under control of ALOX5 [PMID 17114001].
hydrogen donor is consumed under control of PTGS2 [PMID 7568157, 12391014, 15753205, 16373578].
all-cis-5,8,11,14,17-icosapentaenoate is consumed under control of PTGS2 [PMID 15753205].
prostaglandin H3 is used to produce PGI3, TXA3, prostaglandin D3(1-), prostaglandin F3alpha(1-); prostaglandin E3 [PMID 12234478].
(5Z,8Z,11Z,17Z)-14,15-epoxyicosatetraenoate is used to produce 14,15-DiHETE.
TXA3 is used to produce thromboxane B3.
hydrogen donor is used to produce (+/-)-8-HEPE, 11-HEPE, 18(R)-HEPE(1-), 18-HEPE(1-), 9-HEPE(1-), prostaglandin H3; acceptor [PMID 3107223, 3931955, 6406469, 9378846, 10027795, 11050152 and 4 more].
glutathionate(1-) is used to produce 12(S)-HEPE, 15(S)-HEPE(1-), 5S-HEPE; glutathione disulfide(2-) [PMID 31912, 237878, 807573, 932033, 1569062, 2501828 and 29 more].
all-cis-5,8,11,14,17-icosapentaenoate is used to produce (+/-)-8-HEPE, (5Z,8Z,11Z,17Z)-14,15-epoxyicosatetraenoate, 11-HEPE, 12(S)-HpEPE(1-), 17,18-EETeTr(1-), 18(R)-HEPE(1-), 18-HEPE(1-), 9-HEPE(1-), acceptor, leukotriene B5(1-), prostaglandin H3.
17,18-EETeTr(1-) is used to produce 17,18-DiHETE.
12(S)-HpEPE(1-) is used to produce 12(S)-HEPE, glutathione disulfide(2-).
18(R)-HEPE(1-) is used to produce 5(S)-hydroperoxy-18(R)-hydroxy-(6E,8Z,11Z,14Z,16E)-icosapentaenoate.
18-HEPE(1-) is used to produce resolvin E1(1-).
ALOX5 controls production of 5(S)-hydroperoxy-18(R)-hydroxy-(6E,8Z,11Z,14Z,16E)-icosapentaenoate [PMID 17114001].
LTA4H controls production of resolvin E1(1-) [PMID 21206090].
PTGS2 controls production of acceptor [PMID 7568157, 12391014, 15753205, 16373578]; 18(R)-HEPE(1-) [PMID 15753205].
hydrogen donor reacts with all-cis-5,8,11,14,17-icosapentaenoate.
glutathionate(1-) reacts with 12(S)-HpEPE(1-).

Genes (3): ALOX5, LTA4H, PTGS2
Small molecules (28): (+/-)-8-HEPE; (5Z,8Z,11Z,17Z)-14,15-epoxyicosatetraenoate; 11-HEPE; 12(S)-HEPE; 12(S)-HpEPE(1-); 14,15-DiHETE; 15(S)-HEPE(1-); 17,18-DiHETE; 17,18-EETeTr(1-); 18(R)-HEPE(1-); 18-HEPE(1-); 5(S)-hydroperoxy-18(R)-hydroxy-(6E,8Z,11Z,14Z,16E)-icosapentaenoate; 5S-HEPE; 9-HEPE(1-); PGI3; TXA3; acceptor; all-cis-5,8,11,14,17-icosapentaenoate; glutathionate(1-); glutathione disulfide(2-); hydrogen donor; leukotriene B5(1-); prostaglandin D3(1-); prostaglandin E3; prostaglandin F3alpha(1-); prostaglandin H3; resolvin E1(1-); thromboxane B3